Regulator: MLLT11
Type: protein
Organism: Homo sapiens
Identifier: Q13015
Protein name: Protein AF1q

Targets:
MLLT11 up-regulates Differentiation (phenotype) (indirect). PMID 21715312
MLLT11 up-regulates Proliferation (phenotype) (indirect). PMID 26079538
MLLT11 up-regulates the activity of TCF7 by binding. PMID 26079538